Complex: NMDA receptor (Grin1, Grin3a) heterotetramer
Organism: Mus musculus
Source: CORUM 5.0

Subunits:
1. Grin1
2. Grin3a